C1a-C1b:*-O1a:C2c-C2c
KEGG reaction class RC01137 (atom-type changes at the reaction centre, the different atoms and the matched atoms)

[Substrate-product pairs]
  Geranylgeraniol / Plaunotol
  Dimethylallyl diphosphate / 1-Hydroxy-2-methyl-2-butenyl 4-diphosphate
  Isopentenyladenosine-5'-triphosphate / trans-Zeatin riboside triphosphate
  N6-(delta2-Isopentenyl)-adenosine 5'-monophosphate / trans-Zeatin riboside monophosphate
  Isopentenyladenosine-5'-diphosphate / trans-Zeatin riboside diphosphate
  (+)-Germacrene A / Germacra-1(10),4,11(13)-trien-12-ol
  Geranylhydroquinone / 3''-Hydroxy-geranylhydroquinone
  (6E)-8-Hydroxylinalool / (+)-Linalool
  (6E)-8-Hydroxylinalool / (-)-Linalool
  Linalool / (6E)-8-Hydroxylinalool
  Isopentenyl adenosine / trans-Zeatin riboside
  tRNA containing 6-isopentenyladenosine / cis-Prenyl-tRNA
  Zeatin / N6-(Delta2-Isopentenyl)-adenine
  Amorpha-4,11-diene / Artemisinic alcohol
  Geraniol / (6E)-8-Hydroxygeraniol

[Reactions]
  Geranylgeraniol + [Reduced NADPH---hemoprotein reductase] + Oxygen <=> Plaunotol + [Oxidized NADPH---hemoprotein reductase] + H2O (R09122)
  Dimethylallyl diphosphate + 2 Oxidized ferredoxin + H2O <=> 1-Hydroxy-2-methyl-2-butenyl 4-diphosphate + 2 Reduced ferredoxin + 2 H+ (R08210)
  Isopentenyladenosine-5'-triphosphate + [Reduced NADPH---hemoprotein reductase] + Oxygen <=> trans-Zeatin riboside triphosphate + [Oxidized NADPH---hemoprotein reductase] + H2O (R08053)
  N6-(delta2-Isopentenyl)-adenosine 5'-monophosphate + [Reduced NADPH---hemoprotein reductase] + Oxygen <=> trans-Zeatin riboside monophosphate + [Oxidized NADPH---hemoprotein reductase] + H2O (R08055)
  Isopentenyladenosine-5'-diphosphate + [Reduced NADPH---hemoprotein reductase] + Oxygen <=> trans-Zeatin riboside diphosphate + [Oxidized NADPH---hemoprotein reductase] + H2O (R08054)
  (+)-Germacrene A + [Reduced NADPH---hemoprotein reductase] + Oxygen <=> Germacra-1(10),4,11(13)-trien-12-ol + [Oxidized NADPH---hemoprotein reductase] + H2O (R09549)
  Geranylhydroquinone + [Reduced NADPH---hemoprotein reductase] + Oxygen <=> 3''-Hydroxy-geranylhydroquinone + [Oxidized NADPH---hemoprotein reductase] + H2O (R09042)
  (+)-Linalool + [Reduced NADPH---hemoprotein reductase] + Oxygen <=> (6E)-8-Hydroxylinalool + [Oxidized NADPH---hemoprotein reductase] + H2O (R09922)
  (-)-Linalool + [Reduced NADPH---hemoprotein reductase] + Oxygen <=> (6E)-8-Hydroxylinalool + [Oxidized NADPH---hemoprotein reductase] + H2O (R09923)
  Linalool + [Reduced NADPH---hemoprotein reductase] + Oxygen <=> (6E)-8-Hydroxylinalool + [Oxidized NADPH---hemoprotein reductase] + H2O (R04366)
  Isopentenyl adenosine + [Reduced NADPH---hemoprotein reductase] + Oxygen <=> trans-Zeatin riboside + [Oxidized NADPH---hemoprotein reductase] + H2O (R08066)
  tRNA containing 6-isopentenyladenosine <=> cis-Prenyl-tRNA (R08077)
  N6-(Delta2-Isopentenyl)-adenine + [Reduced NADPH---hemoprotein reductase] + Oxygen <=> Zeatin + [Oxidized NADPH---hemoprotein reductase] + H2O (R08068)
  Amorpha-4,11-diene + Oxygen + [Reduced NADPH---hemoprotein reductase] <=> Artemisinic alcohol + [Oxidized NADPH---hemoprotein reductase] + H2O (R10023)
  Geraniol + [Reduced NADPH---hemoprotein reductase] + Oxygen <=> (6E)-8-Hydroxygeraniol + [Oxidized NADPH---hemoprotein reductase] + H2O (R08785)

[Pathways]
  Ubiquinone and other terpenoid-quinone biosynthesis (rn00130)
  Terpenoid backbone biosynthesis (rn00900)
  Monoterpenoid biosynthesis (rn00902)
  Diterpenoid biosynthesis (rn00904)
  Zeatin biosynthesis (rn00908)
  Sesquiterpenoid and triterpenoid biosynthesis (rn00909)
  Metabolic pathways (rn01100)
  Biosynthesis of secondary metabolites (rn01110)

[Orthologs]
  4-hydroxy-3-methylbut-2-en-1-yl diphosphate reductase [EC:1.17.7.4] (K03527)
  linalool 8-monooxygenase [EC:1.14.14.84] (K05525)
  cytokinin trans-hydroxylase (K10717)
  geraniol 8-hydroxylase [EC:1.14.14.83] (K15099)
  germacrene A oxidase [EC:1.14.14.95] (K15800)
  (E)-8-carboxylinalool synthase [EC:1.14.14.-] (K23810)
  geranylhydroquinone 3''-hydroxylase [EC:1.14.14.174] (K24441)
